Left side:
- a 1-acyl-sn-glycerol [1-acyl-sn-glycerol]: CHEBI:64683; formula C4H7O4R, charge 0; SMILES *C(=O)OC[C@@H](O)CO
- a 1,2-diacyl-sn-glycero-3-phosphocholine [1,2-diacyl-sn-glycero-3-phosphocholine]: CHEBI:57643; formula C10H18NO8PR2, charge 0; SMILES [1*]C(=O)OC[C@H](COP(=O)([O-])OCC[N+](C)(C)C)OC([2*])=O
Right side:
- a 1,3-diacylglycerol [1,3-diglyceride]: CHEBI:47777; formula C5H6O5R2, charge 0; SMILES [1*]C(=O)OCC(O)COC([2*])=O
- a 2-acyl-sn-glycero-3-phosphocholine [2-acyl-sn-glycero-3-phosphocholine]: CHEBI:57875; formula C9H19NO7PR, charge 0; SMILES [1*]C(=O)O[C@H](CO)COP(=O)([O-])OCC[N+](C)(C)C
Reaction SMILES (left to right): *C(=O)OC[C@@H](O)CO.[1*]C(=O)OC[C@]([H])(COP(=O)([O-])OCC[N+](C)(C)C)OC([2*])=O>>[1*]C(=O)OCC(O)COC([2*])=O.[1*]C(=O)O[C@H](CO)COP(=O)([O-])OCC[N+](C)(C)C
Status: preliminary, chemically balanced.

Enzymes curated in Swiss-Prot (5 proteins, 5 organisms):
- Bos taurus (Bovine): PLA2G15, Lysosomal phospholipase A and acyltransferase (Q8WMP9; physiological direction left-to-right; by similarity)
- Canis lupus familiaris (Dog) (Canis familiaris): PLA2G15, Lysosomal phospholipase A and acyltransferase (Q6XPZ3; physiological direction left-to-right; by similarity)
- Homo sapiens (Human): PLA2G15, Lysosomal phospholipase A and acyltransferase (Q8NCC3; physiological direction left-to-right; by similarity)
- Mus musculus (Mouse): Pla2g15, Lysosomal phospholipase A and acyltransferase (Q8VEB4; physiological direction left-to-right; curator inference; PMID:17626977)
- Rattus norvegicus (Rat): Pla2g15, Lysosomal phospholipase A and acyltransferase (Q675A5; physiological direction left-to-right; by similarity)

Literature: PMID:17626977

These participants make up RHEA:78139: a 1-acyl-sn-glycerol + a 1,2-diacyl-sn-glycero-3-phosphocholine = a 1,3-diacylglycerol + a 2-acyl-sn-glycero-3-phosphocholine
